SLC10A4, solute carrier family 10 (sodium/bile acid cotransporter family), member 4 (Macaca mulatta)

Lipid-related gene in the LIPID MAPS Proteome Database (LMP014836). Gene ID 705961. UniProt F7HJS4.

Alternate names: solute carrier family 10 (sodium/bile acid cotransporter family), member 4;
Map Location: chromosome:5
GO function: bile acid:sodium symporter activity (IEA)
GO component: membrane (IEA)
Domains: Bile acid:sodium symporter/arsenical resistance protein Acr3